Reaction: ent-sandaracopimaradiene-3alpha-ol = ent-sandaracopimara-8(14),15-diene
Not balanced or not checked.
Compounds:
- ent-sandaracopimaradiene-3alpha-ol (MNXM511770; seedM:cpd28879)
- ent-sandaracopimara-8(14),15-diene (MNXM736447; chebi:50061), C20H32, charge 0, SMILES C=C[C@@]1(C)C=C2CC[C@@H]3C(C)(C)CCC[C@@]3(C)[C@@H]2CC1

The same reaction in each source database:
- ModelSEED: (+)-Sandaracopimaradiene = ent-sandaracopimaradiene-3alpha-ol

Names: RXN4KF-58.c

Source identifiers: ModelSEED rxn28871
MetaNetX MNXR178588
